Neutrophil degranulation

Organism: Homo sapiens
Source: Reactome R-HSA-6798695; GO: neutrophil degranulation (GO:0043312)

Part of: Innate Immune System

Neutrophils are the most abundant leukocytes (white blood cells), indispensable in defending the body against invading microorganisms. In response to infection, neutrophils leave the circulation and migrate towards the inflammatory focus. They contain several subsets of granules that are mobilized to fuse with the cell membrane or phagosomal membrane, resulting in the exocytosis or exposure of membrane proteins. Traditionally, neutrophil granule constituents are described as antimicrobial or proteolytic, but granules also introduce membrane proteins to the cell surface, changing how the neutrophil responds to its environment (Borregaard et al. 2007). Primed neutrophils actively secrete cytokines and other inflammatory mediators and can present antigens via MHC II, stimulating T-cells (Wright et al. 2010).
Granules form during neutrophil differentiation. Granule subtypes can be distinguished by their content but overlap in structure and composition. The differences are believed to be a consequence of changing protein expression and differential timing of granule formation during the terminal processes of neutrophil differentiation, rather than sorting (Le Cabec et al. 1996).
The classical granule subsets are Azurophil or primary granules (AG), secondary granules (SG) and gelatinase granules (GG). Neutrophils also contain exocytosable storage cell organelles, storage vesicles (SV), formed by endocytosis they contain many cell-surface markers and extracellular, plasma proteins (Borregaard et al. 1992). Ficolin-1-rich granules (FG) are like GGs highly exocytosable but gelatinase-poor (Rorvig et al. 2009).
PMID: 20338884, 1378856, 23650620, 8692836, 17627888

Steps (the source gives no order):

Step 1: Exocytosis of specific granule membrane proteins
Secondary (specific) granules are peroxidase-negative and rich in antimicrobial substances (Joiner et al. 1989, Rorvig et al. 2012). They are more irregular and elongated in form than azurophil granules (Bainton et al. 1971). This may reflect volume adjustment in azurophil granules, which are known to proteolytically process a significant fraction of the proteins that are targeted to them, while little or no processing and therefore no increase in osmotic activity due to proteolysis has been observed in secondary granules (Borregaard & Cowland 1997). Secondary and tertiary granules have overlapping contents but can be discriminated by their intrinsic buoyant densities when centrifuged on gradient media (Kjeldsen et al. 1994).
Equation: Specific granule membrane proteins [specific granule membrane] => Specific granule membrane proteins [plasma membrane]
Where:
  Specific granule membrane proteins = any of AGPAT2, AP1M1, BST1, ALDH3B1, ANO6, ATP8A1, ATP8B4, CEACAM1, C3AR1, ITGAL, MS4A3, CD47, CD59, TMEM30A (CDC50A), DEGS1, PLD1, SLC44A2, CLEC12A, CLEC4D, CLEC5A, OLR1, CYBA, CYBB, CKAP4, PTPRJ, DGAT1, ADAM10, ADAM8, STOM, SLC27A2, SLC2A5, GPR84, GPR97 (ADGRG3), HMOX2, HVCN1, FCAR, ITGAM, MOSPD2, ORMDL3, LAIR1, STK10, MLEC, MCEMP1, PGRMC1, CD33, CHRNB4, TARM1, KCNAB2, PTPRB, RAB37, RAP2B, LAMTOR1, SLC15A4, TSPAN14, TMBIM1, TMC6, TMEM63A, PLAU(21-431), VAMP8, ATP6V1D, ATP11A, CD177, SLC2A3, HGSNAT, LAMTOR2, LAMTOR3, TRPM2, TOM1, RAB44, SLCO4C1, DNAJC5, CMTM6, CEACAM8, LILRA3, CD93, UBR4, ITGB2, FPR2, P2RX1, CD53, CEACAM3, MMP25, RAP1A, SCAMP1, SNAP23, SNAP25 {S-palmitoyl-L-cysteine at 85, S-palmitoyl-L-cysteine at 88, S-palmitoyl-L-cysteine at 90, S-palmitoyl-L-cysteine at 92}, 4xPalmC-CD36, TNFRSF1B, GPI-PLAUR, ITGAV(31-1048)
  4xPalmC-CD36: with S-palmitoyl-L-cysteine at 3, S-palmitoyl-L-cysteine at 464, S-palmitoyl-L-cysteine at 466, S-palmitoyl-L-cysteine at 7
  GPI-PLAUR: with glycine amide at 305
PMID: 4106490, 9160655, 2480351, 23650620, 8123855

Step 2: Exocytosis of azurophil granule membrane proteins
Azurophil or primary granules were originally defined by their high content of myeloperoxidase (MPO) and their affinity for the basic dye azure A (Spicer & Hardin 1969). Azurophil granules are generally described as spherical. Like lysosomes, they contain CD63 in their membrane (Cham et al. 1994) but are regarded as specialized secretory granules rather than lysosomes (Cieutat et al. 1998). Azurophil granules undergo limited exocytosis in response to stimulation (Sengelov et al. 1993, Faurschou et al. 2002), their primary role is believed to be killing and degradation of engulfed microbes in the phagolysosome (Joiner et al. 1989).
Equation: Azurophil granule membrane proteins [azurophil granule membrane] => Azurophil granule membrane proteins [plasma membrane]
Where:
  Azurophil granule membrane proteins = any of LPCAT1, ATP11B, B4GALT1, MANBA, BST2, BRI3, NFAM1, CEACAM8, GPI-CEACAM6, LAMP1, LAMP2, CD63, CMTM6, CPNE1, CPNE3, DNAJC13, DNAJC5, DDOST, FPR1, GLIPR1, PIGR(19-603), ABCA13, LRMP (IRAG2), MAGT1, MGST1(2-155), NDUFC2, NCSTN, SLCO4C1, VNN1, PSEN1(1-298), PSEN1(1-467), PSEN1(299-467), PRCP, PSAP(17-524), ACPP (ACP3), HLA-H, RAB3D, RAB44, RAB5C, SURF4(1-269), SYNGR1, SNAP29, TOM1, TMEM179B, ATP6V0C, VAPA(1-249), C3AR1, TMEM30A (CDC50A), CKAP4, RAB37, LAMTOR1, VAMP8, GAA, STOM, ATP8A1, ARL8A, RAP1B, CD68
  GPI-CEACAM6: with glycine amide at 320
PMID: 8381838, 12183052, 2480351, 4238555, 8692836, 9446668, 8203473

Step 3: Exocytosis of ficolin-rich granule membrane proteins
Ficoli-1 rich granules are a relatively new fourth neutrophil granule population that is enriched in the microbial lectin ficolin-1. Ficolin-1 is present in tertiary granules, but ficolin-1 rich granules can be differentiated by having low levels of gelatinases and an elevated exocytosis propensity (Rorvig et al. 2009, 2013). The importance of these granules may be to provide rapid release of pattern recognition molecules to activate the lectin complement pathway (Rorvig et al. 2009).
Equation: Ficolin-rich granule membrane proteins [ficolin-1-rich granule membrane] => Ficolin-rich granule membrane proteins [plasma membrane]
Where:
  Ficolin-rich granule membrane proteins = any of AP2A2(1-939), PTPRN2, GAA, TRPM2, SIGLEC14, NBEAL2, SLC2A3, FCER1G, CLEC4C, COPB1, ATP6AP2, LAMTOR1, FCAR, ADAM8, CLEC4D, ATP6V0C, TMEM179B, PRCP, FPR1, LAMP2, LAMP1, ARL8A, MGAM, ATAD3B, ATP6V0A1, CR1, DSG1, TBC1D10C, ITGAX, CD300A, SIGLEC5, CD58, LILRB2, LILRA3, CD93, SERPINB6, DYNC1LI1, DSC1, DSP, DIAPH1, DOK3, UBR4, ENPP4, EMR3(22-652) (ADGRE3), C16orf62 (VPS35L), STBD1, NCKAP1L, ITGB2, SLC11A1, NFASC, FPR2, TCIRG1, PKP1, SERPINB10, SERPINB12, SIRPA, CD55, LGALS3, RAC1, RhoA, DYNLL1
PMID: 19741154, 23650620

Step 4: Exocytosis of azurophil granule lumen proteins
Azurophil or primary granules were originally defined by their high content of myeloperoxidase (MPO) and their affinity for the basic dye azure A (Spicer & Hardin 1969). Azurophil granules are generally described as spherical. Like lysosomes, they contain CD63 in their membrane (Cham et al. 1994) but are regarded as specialized secretory granules rather than lysosomes (Cieutat et al. 1998). Azurophil granules undergo limited exocytosis in response to stimulation (Sengelov et al. 1993, Faurschou et al. 2002), their primary role is believed to be killing and degradation of engulfed microbes in the phagolysosome (Joiner et al. 1989).
MPO reacts with H2O2 formed by NADPH oxidase, increasing its toxicity by formation of hypochlorous acid and other chlorination products, tyrosine radicals and reactive nitrogen intermediates which attack the surface of microbes (Klebanoff et al. 2013).
Equation: Azurophil granule lumen proteins [azurophil granule lumen] => Azurophil granule lumen proteins [extracellular region]
Where:
  Azurophil granule lumen proteins = any of LYZ, PRDX6, PSMD1, ACTR2, CECR1 (ADA2), CAP1, ORM2, SERPINA3, GLA, FUCA1, FUCA2, ANXA2, PYCARD, ARG1, ARSA-B, ARSA-C, ARSB, AGA, ACLY, AZU1, BPI, GLB1, GUSB, HEXB(122-311), HEXB(315-556), CPPED1, CTSA(29-326), CTSA(327-480), CTSC(25-134), CTSG, CREG1, GM2A(32-193), C3 alpha chain, C3(23-667), DYNC1H1, DPP7, DNAJC3, RNASE3, RNASE2, NPC2, FAF2, FABP5, FTL, FRK, PXLP-PYGB, GCA, HEBP2, GRN, HRNR, IMPDH1, IST1, DSN1, PRTN3, STK11IP, MAN2B1, HMHA1 (ARHGAP45), MAPK1, MNDA, MPO (165-278), MPO (279-745), OxA-GALNS, GNS, CYB5R3(2-301), DEFA1(65-94), DEFA1(66-94), ELANE, NHLRC3, NAPRT1, PA2G4, PLAC8, PTGES2, PRSS2, PRKCD(1-329), PRKCD(330-676), S100A7, UNC13D, PADI2, GDI2, RNASET2, SERPINB3, VAT1, SDCBP, CCT2, CCT8, TXNDC5, TRAPPC1, TUBB4B, TUBB, C6ORF120, TTR, RETN, TOLLIP, VCP, GGH, ACTR10
  C3 alpha chain: with S-(L-isoglutamyl)-L-cysteine at 1010
  PXLP-PYGB: with N6-pyridoxal phosphate-L-lysine at 681
  OxA-GALNS: with L-3-oxoalanine (Ser) at 79
PMID: 8381838, 12183052, 2480351, 4238555, 8692836, 9446668, 23066164, 8203473

Step 5: Exocytosis of tertiary granule membrane proteins
Tertiary (gelatinase) granules are part of a continuum of peroxidase-negative granules formed in myelocytes, metamyelocytes, band cells and segmented neutrophils. They differ from secondary granules by having a low content of antimicrobial substances, and are more readily exocytosed (Sengelov et al. 1995). Tertiary granules are primarily a reservoir of extracellular matrix degrading enzymes and membrane receptors that are required for neutrophil extravasation and diapedesis (Faurschou & Borregaard 2003).
Equation: Tertiary granule membrane proteins [tertiary granule membrane] => Tertiary granule membrane proteins [plasma membrane]
Where:
  Tertiary granule membrane proteins = any of COPB1, ATP6AP2, ATP11A, CLEC4C, CD177, FCER1G, FRMPD3, SLC2A3, NRAS, LAMTOR2, LAMTOR3, NBEAL2, RAB14, SIGLEC14, SVIP, TRPM2, CYSTM1, GAA, VAMP8, PLAU(21-431), TMEM63A, TMC6, TSPAN14, RAP2B, PTPRB, KCNAB2, TARM1, HGSNAT, CHRNB4, CD33, MCEMP1, LAIR1, ITGAM, FCAR, GPR84, STOM, ADAM8, ADAM10, CYBB, CYBA, OLR1, CLEC5A, CLEC4D, CLEC12A, PLD1, CD59, CD47, CEACAM1, ATP8B4, ANO6, ATP6V0C, CEACAM8, MGAM, ITGAX, CD300A, SIGLEC5, LILRB2, LILRA3, CD93, SERPINB6, UBR4, STBD1, ITGB2, SLC11A1, FPR2, SIRPA, CD53, PTAFR, RAP2C, SNAP23, SNAP25 {S-palmitoyl-L-cysteine at 85, S-palmitoyl-L-cysteine at 88, S-palmitoyl-L-cysteine at 90, S-palmitoyl-L-cysteine at 92}, DYNLL1
PMID: 23650620, 14613775, 7535822

Step 6: Exocytosis of ficolin-rich granule lumen proteins
Ficoli-1 rich granules are a relatively new fourth neutrophil granule population that is enriched in the microbial lectin ficolin-1. Ficolin-1 is present in tertiary granules, but ficolin-1 rich granules can be differentiated by having low levels of gelatinases and an elevated exocytosis propensity (Rorvig et al. 2009, 2013). The importance of these granules may be to provide rapid release of pattern recognition molecules to activate the lectin complement pathway (Rorvig et al. 2009).
Equation: Ficolin-rich granule lumen proteins [ficolin-1-rich granule lumen] => Ficolin-rich granule lumen proteins [extracellular region]
Where:
  Ficolin-rich granule lumen proteins = any of VCP, SRP14, PSMC3, PSMC2, PSMD11, PSMD12, PSMD13, PSMD14, PSMD2, PSMD3, PSMD6, PSMD7, PDAP1, AGL, PFKL, ASAH1(143-395), ASAH1(22-142), YPEL5, MMP9, HBB, QPCT, VCL(2-1134), IDH1, CANT1, TIMP2, LRG1, ILF2, KPNB1, JUP, CCT8, GNS, MNDA, MAPK1, IMPDH1, GUSB, GLB1, ACLY, ARSB, ACTR2, ACTR10, ACTR1B, ARPC5, APEH, MMTAG2 (C1orf35), A1BG, AMPD3, PLEKHO2, APAF1, ALOX5(2-674), XRCC6, DDX3X, ATG7, PRG2, BIN2, CAPN1, CAB39, CALML5, CSNK2B, CAT, CTSB(80-333), CTSD(65-412), CTSH(116-335), CTSZ, CTSS, CDK13, COTL1, COMMD3, COMMD9(1-198), CAND1, PPIA, PPIE, CST3, CSTB, CRISPLD2, CDA, PKM, ALAD, DBNL, DYNLT1, HUWE1, KCMF1, EEF1A1, eEF2, FTH1, FGL2, FCN1, ALDOC(2-364), ALDOA, GSDMD, GSN, GMFG, PGM1, PGM2, GPI, GSTP1, PXLP-PYGL, GYG1, HSPA1A, HSPA1B, HSPA6, HSPA8(2-646), HSP90AB1(2-724), HSP90AA1(2-732), HK3, HMGB1, PNP, IMPDH2, LTA4H, PSMB7, MAPK14, MVP, PSMA2, PSMA5, PSMB1, NME2(2-152), PRDX4, DERA, PGAM1, PAFAH1B2, TNFAIP6, MIF, OSTF1, SERPINA1, CFD, KRT1
  PXLP-PYGL: with N6-pyridoxal phosphate-L-lysine at 681
PMID: 19741154, 23650620

Step 7: Exocytosis of secretory granule lumen proteins
Secretory vesicles provide a reservoir of secreted proteins and membrane-associated receptors that are required at the earliest stages of the neutrophil-mediated inflammatory response. They are mobilized in response to a wide variety of inflammatory stimuli (Sengelov et al. 1993a,b). Resultant cell surface changes allow the neutrophil to establish firm contact with activated vascular epithelium (Faurschou & Borregaard 2003).
Equation: Secretory granule lumen proteins [secretory granule lumen] => Secretory granule lumen proteins [extracellular region]
Where:
  Secretory granule lumen proteins = any of PFKL, AGL, PSMD7, PSMD6, PSMD3, PSMD2, PSMD14, PSMD13, PSMD12, PSMD11, PSMC2, PSMC3, SRP14, VCP, IDH1, CYFIP1, VCL(2-1134), PDXK, GHDC, NFKB1(1-968), CCT8, GDI2, HMHA1 (ARHGAP45), IMPDH1, C3 alpha chain, C3(23-667), PYCARD, SERPINA3, ACTR1B, ARPC5, APRT, MMTAG2 (C1orf35), A1BG, AMPD3, APAF1, ALOX5(2-674), XRCC6, XRCC5, DDX3X, ATG7, BIN2, CAB39, CSNK2B, CAT, CTSH(116-335), COTL1, COMMD9(1-198), CAND1, PPIA, PPIE, CSTB, CRISPLD2, CDA, PKM, ALAD, DBNL, DYNLT1, HUWE1, EEF1A1, eEF2, FCN1, ALDOC(2-364), ALDOA, GSN, GMFG, PGM2, GPI, GSTP1, PXLP-PYGL, GYG1, HSPA6, HSPA8(2-646), HSP90AB1(2-724), HSP90AA1(2-732), HK3, HMGB1, PNP, IMPDH2, PSMB7, MAPK14, MVP, PSMA2, PSMA5, PSMB1, NME2(2-152), PRDX4, DERA, PGAM1, PAFAH1B2, EPX, MIF, OSTF1, S100A11, S100A12, S100A8, S100A9, S100P, AHSG, CFD, SERPINB1, ARHGAP9, Rock1, FGR
PMID: 8381838, 23650620, 14613775, 8376598

Step 8: Exocytosis of secretory granule membrane proteins
Secretory vesicles provide a reservoir of membrane-associated receptors that are required at the earliest stages of the neutrophil-mediated inflammatory response. They are mobilized in response to a wide variety of inflammatory stimuli (Sengelov et al. 1993a,b). Resultant cell surface changes allow the neutrophil to establish firm contact with activated vascular epithelium (Faurschou & Borregaard 2003).
Equation: Secretory granule membrane proteins [secretory granule membrane] => Secretory granule membrane proteins [plasma membrane]
Where:
  Secretory granule membrane proteins = any of AP2A2(1-939), SVIP, SLC2A3, FRMPD3, CLEC4C, COPB1, ORMDL3, HVCN1, ALDH3B1, TMEM179B, ABCA13, FPR1, FABP5, DNAJC13, B4GALT1, ATAD3B, ATP6V0A1, CR1, ITGAX, SIGLEC5, CD58, SERPINB6, DYNC1LI1, DIAPH1, DOK3, EMR3(22-652) (ADGRE3), NCKAP1L, SERPINB10, IGF2R, LILRB3, CD97(21-835) (ADGRE5), CD55, FCGR3B, LGALS3, GPI-N345-CD14, P2RX1, HLA-C, SIGLEC9, TLR2, MITA (STING1)(1-379), C5AR1, SIRPB1, CD44, SELL, TYROBP, CXCR1, CXCR2, FCGR2A, class I MHC B7 (HLA-B), PECAM1, PTAFR, RAB9B, IQGAP1, IQGAP2, RAC1, RAB10, RAB18, RAB31, RAB24, Rab3A, RAB4B, RAB5B(1-215), RAB6A, RAB7A(1-207), RHOF, RHOG, RhoA, MyrG-p-S16-TICAM2, MME, ANPEP, PTPRC, CD93
  GPI-N345-CD14: with N-asparaginyl-glycosylphosphatidylinositolethanolamine at 345
  MyrG-p-S16-TICAM2: with N-myristoylglycine at 2, O-phospho-L-serine at 16
PMID: 8381838, 23650620, 14613775, 8376598

Step 9: Exocytosis of tertiary granule lumen proteins
Tertiary (gelatinase) granules are part of a continuum of peroxidase-negative granules formed in myelocytes, metamyelocytes, band cells and segmented neutrophils. They differ from secondary granules by having a low content of antimicrobial substances, and are more readily exocytosed (Sengelov et al. 1995). Tertiary granules are primarily a reservoir of extracellular matrix degrading enzymes and membrane receptors that are needed for neutrophil extravasation and diapedesis (Faurschou & Borregaard 2003).
Equation: Tertiary granule lumen proteins [tertiary granule lumen] => Tertiary granule lumen proteins [extracellular region]
Where:
  Tertiary granule lumen proteins = any of PPBP(35-128), CYFIP1, IDH1, QPCT, GOLGA7, HBB, MMP9, METTL7A (TMT1A), YPEL5, PRSS3, ASAH1(143-395), ASAH1(22-142), LTF, TCN1, QSOX1, CANT1, PTPN6, PGLYRP1, PTX3, OSCAR, ORM1, OLFM4, NIT2, TIMP2, MMP8, LRG1, ILF2, HP, CXCL1(35-107), GGH, FOLR3, PRG3, CRISP3, CFP, CHIT1, CAMP(134-170), CNN2, ARMC8, SPTAN1, LYZ, CTSD(65-412), CTSH(116-335), CTSS, CST3, CSTB, CDA, DBNL, FTH1, FLG2, ALDOC(2-364), ALDOA, GSDMD, PGM1, LTA4H, TNFAIP6, B2M(21-119)
PMID: 23650620, 14613775, 7535822

Step 10: Exocytosis of specific granule lumen proteins
Secondary (specific) granules are peroxidase-negative and rich in antimicrobial substances (Joiner et al. 1989, Rorvig et al. 2012). They are more irregular and elongated in form than azurophil granules (Bainton et al. 1971). This might reflect volume adjustment in azurophil granules, which are known to proteolytically process a significant fraction of the proteins that are targeted to them, while little or no processing and therefore no increase in osmotic activity due to proteolysis has been observed in secondary granules (Borregaard & Cowland 1997). Secondary and tertiary granules have overlapping contents but can be discriminated by their intrinsic buoyant densities when centrifuged on gradient media (Kjeldsen et al. 1994).
Equation: Specific granule lumen proteins [specific granule lumen] => Specific granule lumen proteins [extracellular region]
Where:
  Specific granule lumen proteins = any of RETN, B2M(21-119), SPTAN1, SLPI, ARMC8, CNN2, JUP, CAMP(134-170), Cep290, CHIT1, CHI3L1, CFP, CRISP3, DOCK2, DEFA4(64-96), DNASE1L1, NFKB1(1-968), CRACR2A, ERP44, PRG3, FOLR3, GGH, GHDC, CXCL1(35-107), HP, KPNB1, ILF2, LTF, LRG1, MMP8, LRRC7, TIMP2, LCN2, NIT2, OLFM4, ORM1, OSCAR, PTX3, PGLYRP1, PTPN6, ACAA1, PDXK, RAB27A, CANT1, QSOX1, TOLLIP, TCN1, VCL(2-1134), CYFIP1, QPCT, ELANE, FRK, BPI, ARG1, ORM2, LYZ, CTSD(65-412), CTSZ, GSDMD, AOC1, HPSE(158-543), HPSE(36-109), NEU1
PMID: 4106490, 9160655, 2480351, 23650620, 8123855

Members (478): A1BG, ABCA13, ACAA1, ACLY, ACP3, ACTR10, ACTR1B, ACTR2, ADA2, ADAM10, ADAM8, ADGRE3, ADGRE5, ADGRG3, AGA, AGL, AGPAT2, AHSG, ALAD, ALDH3B1, ALDOA, ALDOC, ALOX5, AMPD3, ANO6, ANPEP, ANXA2, AOC1, AP1M1, AP2A2, APAF1, APEH, APRT, ARG1, ARHGAP45, ARHGAP9, ARL8A, ARMC8, ARPC5, ARSA, ARSB, ASAH1, ATAD3B, ATG7, ATP11A, ATP11B, ATP6AP2, ATP6V0A1, ATP6V0C, ATP6V1D, ATP8A1, ATP8B4, AZU1, B2M, B4GALT1, BIN2, BPI, BRI3, BST1, BST2, C1orf35, C3, C3AR1, C5AR1, C6orf120, CAB39, CALML5, CAMP, CAND1, CANT1, CAP1, CAPN1, CAT, CCT2, CCT8, CD14, CD177, CD300A, CD33, CD36, CD44, CD47, CD53, CD55, CD58, CD59, CD63, CD68, CD93, CDA, CDC50A, CDK13, CEACAM1, CEACAM3, CEACAM6, CEACAM8, CEP290, CFD, CFP, CHI3L1, CHIT1, CHRNB4, CKAP4, CLEC12A, CLEC4C, CLEC4D, CLEC5A, CMTM6, CNN2, COMMD3, COMMD9, COPB1, COTL1, CPNE1, CPNE3, CPPED1, CR1, CRACR2A, CREG1, CRISP3, CRISPLD2, CSNK2B, CST3, CSTB, CTSA, CTSB, CTSC, CTSD, CTSG, CTSH, CTSS, CTSZ, CXCL1, CXCR1, CXCR2, CYB5R3, CYBA, CYBB, CYFIP1, CYSTM1, DBNL, DDOST, DDX3X, DEFA1, DEFA4, DEGS1, DERA, DGAT1, DIAPH1, DNAJC13, DNAJC3, DNAJC5, DNASE1L1, DOCK2, DOK3, DPP7, DSC1, DSG1, DSN1, DSP, DYNC1H1, DYNC1LI1, DYNLL1, DYNLT1, EEF1A1, EEF2, ELANE, ENPP4, EPX, ERP44, FABP5, FAF2, FCAR, FCER1G, FCGR2A, FCGR3B, FCN1, FGL2, FGR, FLG2, FOLR3, FPR1, FPR2, FRK, FRMPD3, FTH1, FTL, FUCA1, FUCA2, GAA, GALNS, GCA, GDI2, GGH, GHDC, GLA, GLB1, GLIPR1, GM2A, GMFG, GNS, GOLGA7, GPI, GPR84, GRN, GSDMD, GSN, GSTP1, GUSB, GYG1, HBB, HEBP2, HEXB, HGSNAT, HK3, HLA-B, HLA-C, HLA-H, HMGB1, HMOX2, HP, HPSE, HRNR, HSP90AA1, HSP90AB1, HSPA1A, HSPA1B, HSPA6, HSPA8, HUWE1, HVCN1, IDH1, IGF2R, ILF2, IMPDH1, IMPDH2, IQGAP1, IQGAP2, IRAG2, IST1, ITGAL, ITGAM, ITGAV, ITGAX, ITGB2, JUP, KCMF1, KCNAB2, KPNB1, KRT1, LAIR1, LAMP1, LAMP2, LAMTOR1, LAMTOR2, LAMTOR3, LCN2, LGALS3, LILRA3, LILRB2, LILRB3, LPCAT1, LRG1, LRRC7, LTA4H, LTF, LYZ, MAGT1, MAN2B1, MANBA, MAPK1, MAPK14, MCEMP1, MGAM, MGST1, MIF, MLEC, MME, MMP25, MMP8, MMP9, MNDA, MOSPD2, MPO, MS4A3, MVP, NAPRT, NBEAL2, NCKAP1L, NCSTN, NDUFC2, NEU1, NFAM1, NFASC, NFKB1, NHLRC3, NIT2, NME2, NPC2, NRAS, OLFM4, OLR1, ORM1, ORM2, ORMDL3, OSCAR, OSTF1, P2RX1, PA2G4, PADI2, PAFAH1B2, PDAP1, PDXK, PECAM1, PFKL, PGAM1, PGLYRP1, PGM1, PGM2, PGRMC1, PIGR, PKM, PKP1, PLAC8, PLAU, PLAUR, PLD1, PLEKHO2, PNP, PPBP, PPIA, PPIE, PRCP, PRDX4, PRDX6, PRG2, PRG3, PRKCD, PRSS2, PRSS3, PRTN3, PSAP, PSEN1, PSMA2, PSMA5, PSMB1, PSMB7, PSMC2, PSMC3, PSMD1, PSMD11, PSMD12, PSMD13, PSMD14, PSMD2, PSMD3, PSMD6, PSMD7, PTAFR, PTGES2, PTPN6, PTPRB, PTPRC, PTPRJ, PTPRN2, PTX3, PYCARD, PYGB, PYGL, QPCT, QSOX1, RAB10, RAB14, RAB18, RAB24, RAB27A, RAB31, RAB37, RAB3A, RAB3D, RAB44, RAB4B, RAB5B, RAB5C, RAB6A, RAB7A, RAB9B, RAC1, RAP1A, RAP1B, RAP2B, RAP2C, RETN, RHOA, RHOF, RHOG, RNASE2, RNASE3, RNASET2, ROCK1, S100A11, S100A12, S100A7, S100A8, S100A9, S100P, SCAMP1, SDCBP, SELL, SERPINA1, SERPINA3, SERPINB1, SERPINB10, SERPINB12, SERPINB3, SERPINB6, SIGLEC14, SIGLEC5, SIGLEC9, SIRPA, SIRPB1, SLC11A1, SLC15A4, SLC27A2, SLC2A3, SLC2A5, SLC44A2, SLCO4C1, SLPI, SNAP23, SNAP25, SNAP29, SPTAN1, SRP14, STBD1, STING1, STK10, STK11IP, STOM, SURF4, SVIP, SYNGR1, TARM1, TBC1D10C, TCIRG1, TCN1, TICAM2, TIMP2, TLR2, TMBIM1, TMC6, TMEM179B, TMEM63A, TMT1A, TNFAIP6, TNFRSF1B, TOLLIP, TOM1, TRAPPC1, TRPM2, TSPAN14, TTR, TUBB, TUBB4B, TXNDC5, TYROBP, UBR4, UNC13D, VAMP8, VAPA, VAT1, VCL, VCP, VNN1, VPS35L, XRCC5, XRCC6, YPEL5